Caption: Schematic summary of phosphatidylinositol (PI)‐derived signalling pathways triggered by bacteria and viruses. Compounds that interfere with these pathways and have antiviral or antibiotic activity are indicated. (1) Listeria uses the InIB effector, which engages with host receptor Met and stimulates the recruitment of PI3KI to the bacterial entry sites. PI3K activation produces PI(3,4,5)P3, resulting in the reorganisation of cytoskeleton favouring the entry of Listeria. Both Listeria and Chlamydia additionally recruit PI4KIIα/β to the plasma membrane, where it produces PI(4)P also promoting uptake. (2) Brucella and Salmonella require PI3KI recruitment and activity for entering the cell. Alternately, Anaplasma phagocytophilum and Shigella need the subsequent PI3K–AKT pathway to delay apoptosis. Moreover, Shigella's entry site requires an enrichment of PI(5)P stimulated by IpgD. (3) After entry, Chlamydia recruits PI4KIIα to the inclusion, generating PI(4)P and leading to the recruitment of the lipid transfer protein oxysterol‐binding protein (OSBP). (4) Mycobacterium produces the mannose‐capped lipoarabinomannan (ManLAM) to interfere with PI3KIII activity. Disruption of PI3KIII reduces the amounts of PI(3)P on the inclusion surface and avoids phagosomal maturation. (5) Recruitment of PI4KIIIβ and OCRL1 together with the hijacking of the secretory pathway enriches Legionella inclusion in PI(4)P. (6) The Salmonella effector SopB recruits PI3KIII to the inclusion surface to maintain high levels of PI(3)P. The SseL effector binds to OSBP, which is recruited to the inclusion periphery. (7) Many different viruses recruit and exploit host PI4KIII kinases to build viral factories within reorganised cell membranes. Hepatitis C virus and encephalomyocarditis virus remodel endoplasmic reticulum membranes to build replication organelles with the assistance of PI4KIIIα that generates PI(4)P at the replication sites. In a similar manner, PI4KIIIβ is used by other viruses such as picornaviruses, enteroviruses, Coxsackievirus B3, and human rhinoviruses
Paper: Targeting host lipid flows: Exploring new antiviral and antibiotic strategies. Alberto Fernández‐Oliva, et al. Cell Microbiol. 2019 Mar;21(3):e12996. PMC7162424, F2
Pathway figure: Schematic summary of phosphatidylinositol (PI)‐derived signalling pathways triggered by bacteria and viruses
